Pathway: malonyl-CoA biosynthesis
Organism: Chlorobium phaeobacteroides (strain BS1)

Class: Lipid metabolism

Sub-pathway: malonyl-CoA from acetyl-CoA
Step 1 of 1: Acetyl-coenzyme A carboxylase carboxyl transferase subunit alpha, gene accA (Cphamn1_0325), UniProt B3EL67, EC 2.1.3.15
  N(6)-carboxybiotinyl-L-lysyl-[protein] + acetyl-CoA = N(6)-biotinyl-L-lysyl-[protein] + malonyl-CoA [RHEA:54728]
  Location: Cytoplasm
  Function: Component of the acetyl coenzyme A carboxylase (ACC) complex. First, biotin carboxylase catalyzes the carboxylation of biotin on its carrier protein (BCCP) and then the CO(2) group is transferred by the carboxyltransferase to acetyl-CoA to form malonyl-CoA.
  Evidence for the pathway: by sequence model
